rentosertib
Type: synthetic organic

Targets:
1. TRAF2 and NCK interacting kinase [TNIK] (inhibitor, inhibition; pKd 8.4; human; PMID 38459338)
2. TRAF2 and NCK interacting kinase [TNIK] (inhibitor, inhibition; pIC50 7.5; human; PMID 38459338)